Propionic Acidemia
Source: PathBank, through Pathway Commons. Organism: Homo sapiens.
These relations were computed from reaction records, so a cited paper may support only one of the underlying steps.

Network:
- ABAT catalyses a step that precedes the step catalysed by ALDH2, AOX1; ALDH6A1 [PMID 1527093, 6418146, 10947204, 11238307, 15304357].
- ACAA2 catalyses a step that precedes the step catalysed by ACAT1 [PMID 676035, 3709573, 4721607, 7649996, 7775433, 7923814 and 14 more]; ALDH6A1 [PMID 1527093, 4721607, 6418146, 7649996, 7775433, 7923814 and 11 more]; DBT [PMID 1429740, 2188967, 2914958, 4721607, 7649996, 7775433 and 15 more]; HMGCS2 [PMID 7649996, 7775433, 7893153, 7923814, 9469587, 9568246 and 10 more]; PCCA, PCCB [PMID 3460076, 8188292, 9469587, 9819701, 10407780].
- ACAD8 catalyses a step that precedes the step catalysed by ACADM, ACADS, ACADSB; ECHS1 [PMID 2565344, 3035565, 7558027, 7698750, 8276399, 8824301 and 8 more].
- ACADM catalyses a step that precedes the step catalysed by ACAD8, ACADSB [PMID 1047780, 2565344, 3035565, 7698750, 8276399, 8973539 and 10 more]; ACADS [PMID 1047780, 2565344, 3035565, 7698750, 8276399, 8973539 and 9 more]; ECHS1 [PMID 1047780, 2565344, 3035565, 3597357, 7558027, 7698750 and 19 more]; IVD [PMID 1047780, 8973539, 9214289, 9469587, 9819701, 10407780 and 1 more].
- ACADS catalyses a step that precedes the step catalysed by ACAD8, ACADSB [PMID 2565344, 3035565, 7698750, 8276399, 12359132, 12359260 and 1 more]; ACADM [PMID 2565344, 3035565, 7698750, 8276399, 12359132, 12359260 and 3 more]; ECHS1 [PMID 2565344, 3035565, 3597357, 7558027, 7698750, 8276399 and 9 more]; IVD.
- ACADSB catalyses a step that precedes the step catalysed by ACAD8 [PMID 1047780, 2565344, 3035565, 7698750, 8276399, 8973539 and 8 more]; ACADM [PMID 1047780, 1730577, 1912723, 2565344, 3035565, 7318031 and 14 more]; ACADS [PMID 1047780, 2565344, 3035565, 7698750, 8276399, 8973539 and 9 more]; ECHS1 [PMID 1047780, 1730577, 1912723, 1988037, 2112956, 2565344 and 21 more]; IVD [PMID 1047780, 8973539, 9214289, 9469587, 9819701, 10407780 and 1 more].
- ACAT1 catalyses a step that precedes the step catalysed by ACAA2 [PMID 676035, 3597357, 3709573, 4062874, 4721607, 7649996 and 17 more]; ALDH2; ALDH6A1 [PMID 676035, 1527093, 6418146, 10947204, 17371050, 20167786 and 1 more]; BCKDHA, DBT [PMID 676035, 1429740, 2188967, 2365818, 2914958, 3718468 and 8 more]; BCKDHB [PMID 676035, 1429740, 2188967, 2365818, 2699399, 2914958 and 10 more]; DLD [PMID 676035, 1429740, 1542694, 2188967, 2365818, 2914958 and 19 more]; HMGCS2 [PMID 676035, 3709573, 5725512, 7893153, 11479731, 17371050]; OXCT1 [PMID 10964512, 11756565].
- ALDH6A1 catalyses a step that precedes the step catalysed by ACADM [PMID 1527093, 2565344, 3035565, 7698750, 8276399, 10947204 and 3 more]; ACAT1 [PMID 676035, 1527093, 6418146, 10947204, 17371050]; HMGCS2 [PMID 1527093, 6418146, 7893153, 10947204]; MCCC1, MCCC2 [PMID 10947204, 11170888]; PCCA, PCCB [PMID 1527093, 3460076, 6765947, 8188292, 8434582, 10947204 and 2 more].
- AUH catalyses a step that precedes the step catalysed by HMGCL [PMID 3082934, 8027038, 11129331, 11738050, 12434311].
- BCAT1 catalyses a step that precedes the step catalysed by BCKDHA, BCKDHB [PMID 2365818, 6933702, 9621512].
- BCKDHA catalyses a step that precedes the step catalysed by BCKDHB [PMID 1429740, 2699399, 2914958, 9665099]; PCCA, PCCB [PMID 3718468, 8434582].
- BCKDHB catalyses a step that precedes the step catalysed by BCKDHA; PCCA, PCCB [PMID 3718468, 8434582].
- DBT catalyses a step that precedes the step catalysed by ACAD8 [PMID 1429740, 2365818, 2914958, 11013134]; ACADM [PMID 1429740, 2914958, 11013134]; ACADSB [PMID 1429740, 2914958, 9621512, 11013134]; ACADS, DLD; IVD [PMID 1429740, 2365818, 2914958, 7640268, 9214289]; PCCA, PCCB [PMID 3718468, 8434582].
- DLD catalyses a step that precedes the step catalysed by BCKDHA, HSD17B10; BCKDHB [PMID 1429740, 2699399, 2914958, 9665099, 15355973]; HMGCS2 [PMID 3174635, 7893153, 9045657, 11479731, 12372595, 16049940 and 1 more]; PCCA, PCCB [PMID 3718468, 8434582].
- ECHS1 catalyses a step that precedes the step catalysed by ABAT; ACADM [PMID 1047780, 2565344, 3035565, 7698750, 7923814, 8188708 and 15 more]; ALDH2 [PMID 12654921, 20195903, 20490924]; ALDH6A1 [PMID 1527093, 6418146, 8188708, 10947204, 11580916]; AOX1 [PMID 4452359, 6137188, 7567999, 7834997, 8962082, 11750882]; HIBCH [PMID 8824301, 13457352, 26251176]; HMGCS2 [PMID 7893153, 20195903, 20490924]; HSD17B10 [PMID 1121275, 4452359, 6137188, 7558027, 7567999, 7649996 and 26 more].
- HIBADH catalyses a step that precedes the step catalysed by ABAT [PMID 7527207, 16466957]; ALDH2, AOX1; ALDH6A1 [PMID 1527093, 7527207, 10947204, 13416257, 16466957].
- HIBCH catalyses a step that precedes the step catalysed by ACAA2 [PMID 13457352, 18371312]; ACAT1 [PMID 3709573, 5725512, 8824301, 13457352, 17371050]; ALDH2, ECHS1; ALDH6A1 [PMID 1527093, 8824301, 10947204, 13457352]; BCKDHA, BCKDHB, DBT [PMID 2188967, 2365818, 3718468, 7918575, 8824301, 9621512 and 4 more]; DLD [PMID 2188967, 2365818, 3174635, 3718468, 7918575, 8076640 and 12 more]; HIBADH [PMID 8824301, 13416257, 13457352, 16466957].
- HMGCL catalyses a step that precedes the step catalysed by ACAA2 [PMID 4721607, 7649996, 7775433, 7923814, 8241273, 8440722 and 10 more]; ACAT1 [PMID 676035, 8027038, 8440722, 11129331, 17371050, 20167786 and 1 more]; HMGCS2 [PMID 7893153, 8027038, 8440722, 11129331, 11479731]; OXCT1 [PMID 6016620, 8027038, 8440722, 8751852, 10964512, 11129331 and 1 more].
- HMGCS2 catalyses a step that precedes the step catalysed by ACAA2 [PMID 7649996, 7775433, 7893153, 7923814, 9469587, 9568246 and 10 more]; ACADSB, ALDH2; ACAT1 [PMID 676035, 3709573, 5725512, 7893153, 11479731, 17371050]; ALDH6A1 [PMID 1527093, 6418146, 7893153, 10947204, 11479731]; BCKDHA, DBT [PMID 1429740, 2188967, 2365818, 2914958, 3718468, 7893153 and 6 more]; BCKDHB [PMID 1429740, 2188967, 2365818, 2699399, 2914958, 3718468 and 8 more]; DLD [PMID 1429740, 1542694, 2188967, 2365818, 2914958, 3174635 and 17 more]; HMGCL [PMID 7893153, 8027038, 8440722, 11129331, 11479731].
- HSD17B10 catalyses a step that precedes the step catalysed by ACAA2 [PMID 7567999, 7649996, 7775433, 7846063, 7923814, 7946524 and 15 more]; ALDH2, DLD; HMGCS2 [PMID 7893153, 17143551, 17143552].
- IVD catalyses a step that precedes the step catalysed by ACADM, ACADS, ACADSB.
- MCEE catalyses a step that precedes the step catalysed by MMUT [PMID 1346616, 1670635, 1970180, 1977311, 2567699, 7909321 and 13 more].
- MMUT catalyses a step that precedes the step catalysed by OXCT1 [PMID 1346616, 2567699, 6016620, 8751852, 8990001, 10964512 and 7 more].
- OXCT1 catalyses a step that precedes the step catalysed by ACAA2 [PMID 18371312]; ACAT1 [PMID 3709573, 6016620, 8751852, 10964512, 11756565, 17371050]; HMGCS2 [PMID 6016620, 7893153, 8751852, 10964512, 11479731, 11756565].
- Each of PCCA, PCCB catalyses a step that precedes the step catalysed by MCEE [PMID 3460076, 6765947, 8188292, 8434582, 11481338, 13752080 and 2 more].
- Coenzyme A is consumed under control of ACAA2, ALDH6A1, DBT.
- acetoacetic acid is consumed under control of OXCT1 [PMID 8751852, 11756565].
- acetoacetyl-CoA is consumed under control of HMGCS2.
- acetyl-CoA is consumed under control of ACAT1, HMGCS2.
- water is consumed under control of ALDH2, ALDH6A1, HMGCS2.
- succinyl-CoA is consumed under control of OXCT1.
- (2S,3S)-3-hydroxy-2-methylbutanoyl-CoA is consumed under control of HSD17B10 [PMID 12696021, 15342248].
- (R)-methylmalonyl-CoA is consumed under control of MMUT [PMID 1670635, 1970180, 1977311, 2567699, 7909321, 8990001 and 10 more].
- (S)-methylmalonyl-CoA is consumed under control of MCEE [PMID 11481338, 13934211].
- (3S)-3-hydroxy-3-methylglutaryl-CoA is consumed under control of HMGCL [PMID 8440722, 11111079, 11129331].
- 2-methylacetoacetyl-CoA is consumed under control of ACAA2, HSD17B10.
- 2-methylbutanoyl-CoA is consumed under control of ACADM, ACADS, ACADSB.
- 2-methylcrotonoyl-CoA is consumed under control of ACADM, ECHS1.
- isobutyryl-CoA is consumed under control of ACAD8, ACADM, ACADS, ACADSB.
- 3-methylbut-2-enoyl-CoA is consumed under control of ACADM, MCCC1, MCCC2.
- isovaleryl-CoA is consumed under control of ACADM, IVD.
- trans-3-methylglutaconyl-CoA is consumed under control of AUH [PMID 3082934, 11738050, 12434311].
- propionyl-CoA is consumed under control of PCCA, PCCB [PMID 6765947, 13752080, 16023992].
- Each of L-leucine, L-valine, L-isoleucine is consumed under control of BCAT1 [PMID 6933702, 9165094].
- NAD(+) is consumed under control of ALDH2, ALDH6A1, DLD.
- Each of L-glutamic acid, (S)-3-aminoisobutyric acid is consumed under control of ABAT.
- Each of 3-methyl-2-oxobutanoic acid, lipoamide, 3-methyl-2-oxovaleric acid, 4-methyl-2-oxopentanoic acid, 2-methyl-1-hydroxypropylthiamine diphosphate, 3-Methyl-1-hydroxybutyl-ThPP, thiamine(1+) diphosphate is consumed under control of BCKDHA, BCKDHB.
- hydrogencarbonate is consumed under control of MCCC1, MCCC2 [PMID 7059658, 7356336, 11170888, 11181649, 11406611, 16023992]; PCCA, PCCB [PMID 3460076, 8188292, 8434582].
- Each of S(8)-(2-methylpropanoyl)dihydrolipoamide, S(8)-(3-methylbutanoyl)dihydrolipoamide, S(8)-(2-methylbutanoyl)dihydrolipoamide is consumed under control of DBT.
- dihydrolipoamide is consumed under control of DLD [PMID 15355973].
- methacrylyl-CoA is consumed under control of ACADM; ECHS1 [PMID 9073515, 26251176].
- (S)-methylmalonaldehydic acid is consumed under control of ABAT, ALDH2, ALDH6A1, AOX1.
- (S)-3-hydroxyisobutyryl-CoA is consumed under control of HIBCH [PMID 8824301].
- 3-hydroxyisovaleryl-CoA is consumed under control of ECHS1.
- 2-oxoglutaric acid is consumed under control of ABAT, BCAT1.
- (S)-3-hydroxyisobutyric acid is consumed under control of ECHS1, HIBADH.
- Coenzyme A is used to produce 2-methylbutanoyl-CoA, NADH, acetyl-CoA, dihydrolipoamide, hydrogencarbonate, isobutyryl-CoA, isovaleryl-CoA, propionyl-CoA.
- Each of acetoacetic acid, succinyl-CoA is used to produce acetoacetyl-CoA, succinic acid.
- acetoacetyl-CoA is used to produce (3S)-3-hydroxy-3-methylglutaryl-CoA, Coenzyme A.
- acetyl-CoA is used to produce (3S)-3-hydroxy-3-methylglutaryl-CoA, Coenzyme A, acetoacetyl-CoA.
- water is used to produce (3S)-3-hydroxy-3-methylglutaryl-CoA, Coenzyme A, NADH, methylmalonic acid, propionyl-CoA; hydrogencarbonate [PMID 7011879, 7574487, 7672338, 10677517, 10938543, 11101628 and 10 more].
- (2S,3S)-3-hydroxy-2-methylbutanoyl-CoA is used to produce 2-methylacetoacetyl-CoA [PMID 12696021, 15342248].
- (R)-methylmalonyl-CoA is used to produce succinyl-CoA.
- (S)-methylmalonyl-CoA is used to produce (R)-methylmalonyl-CoA [PMID 11481338, 13934211].
- (3S)-3-hydroxy-3-methylglutaryl-CoA is used to produce acetoacetic acid [PMID 8440722]; acetyl-CoA.
- 2-methylacetoacetyl-CoA is used to produce acetyl-CoA; (2S,3S)-3-hydroxy-2-methylbutanoyl-CoA [PMID 12696021, 15342248]; propionyl-CoA [PMID 17371050].
- 2-methylbutanoyl-CoA is used to produce 2-methylcrotonoyl-CoA.
- 2-methylcrotonoyl-CoA is used to produce (2S,3S)-3-hydroxy-2-methylbutanoyl-CoA, 2-methylbutanoyl-CoA.
- isobutyryl-CoA is used to produce methacrylyl-CoA.
- 3-methylbut-2-enoyl-CoA is used to produce isovaleryl-CoA, trans-3-methylglutaconyl-CoA.
- Each of isovaleryl-CoA, 3-hydroxyisovaleryl-CoA is used to produce 3-methylbut-2-enoyl-CoA.
- trans-3-methylglutaconyl-CoA is used to produce (3S)-3-hydroxy-3-methylglutaryl-CoA.
- propionyl-CoA is used to produce (S)-methylmalonyl-CoA [PMID 6765947, 13752080, 16023992].
- L-leucine is used to produce 4-methyl-2-oxopentanoic acid, L-glutamic acid.
- NAD(+) is used to produce NADH, hydrogencarbonate, hydron, lipoamide, methylmalonic acid, propionyl-CoA.
- L-glutamic acid is used to produce (S)-3-aminoisobutyric acid, 2-oxoglutaric acid.
- L-valine is used to produce 3-methyl-2-oxobutanoic acid, L-glutamic acid.
- Each of 3-methyl-2-oxobutanoic acid, 3-methyl-2-oxovaleric acid is used to produce 2-methyl-1-hydroxypropylthiamine diphosphate.
- L-isoleucine is used to produce 3-methyl-2-oxovaleric acid, L-glutamic acid.
- lipoamide is used to produce S(8)-(2-methylbutanoyl)dihydrolipoamide, S(8)-(2-methylpropanoyl)dihydrolipoamide, S(8)-(3-methylbutanoyl)dihydrolipoamide [PMID 11839747, 12387880, 15576032]; thiamine(1+) diphosphate.
- hydrogencarbonate is used to produce (S)-methylmalonyl-CoA; trans-3-methylglutaconyl-CoA [PMID 7356336, 11181649, 11406611, 16023992].
- S(8)-(2-methylpropanoyl)dihydrolipoamide is used to produce isobutyryl-CoA; dihydrolipoamide [PMID 1429740, 1943690, 2699399, 7963542, 9665099, 10966480].
- dihydrolipoamide is used to produce NADH, hydron; lipoamide [PMID 15355973].
- S(8)-(3-methylbutanoyl)dihydrolipoamide is used to produce isovaleryl-CoA; dihydrolipoamide [PMID 1943690].
- methacrylyl-CoA is used to produce isobutyryl-CoA; (S)-3-hydroxyisobutyryl-CoA [PMID 9073515, 26251176].
- (S)-methylmalonaldehydic acid is used to produce (S)-3-aminoisobutyric acid, 2-oxoglutaric acid, NADH, hydrogen peroxide, hydrogencarbonate, methylmalonic acid, propionyl-CoA.
- (S)-3-hydroxyisobutyryl-CoA is used to produce (S)-3-hydroxyisobutyric acid, Coenzyme A.
- S(8)-(2-methylbutanoyl)dihydrolipoamide is used to produce 2-methylbutanoyl-CoA; dihydrolipoamide [PMID 1943690].
- methylmalonic acid is used to produce (R)-methylmalonyl-CoA.
- 2-oxoglutaric acid is used to produce (S)-methylmalonaldehydic acid, 3-methyl-2-oxobutanoic acid, 3-methyl-2-oxovaleric acid, 4-methyl-2-oxopentanoic acid, L-glutamic acid.
- (S)-3-aminoisobutyric acid is used to produce (S)-methylmalonaldehydic acid, L-glutamic acid.
- (S)-3-hydroxyisobutyric acid is used to produce (S)-methylmalonaldehydic acid.
- 4-methyl-2-oxopentanoic acid is used to produce 3-Methyl-1-hydroxybutyl-ThPP.
- 2-methyl-1-hydroxypropylthiamine diphosphate is used to produce S(8)-(2-methylbutanoyl)dihydrolipoamide, S(8)-(2-methylpropanoyl)dihydrolipoamide, thiamine(1+) diphosphate.
- 3-Methyl-1-hydroxybutyl-ThPP is used to produce S(8)-(3-methylbutanoyl)dihydrolipoamide, thiamine(1+) diphosphate.
- thiamine(1+) diphosphate is used to produce 2-methyl-1-hydroxypropylthiamine diphosphate, 3-Methyl-1-hydroxybutyl-ThPP.
- ABAT controls production of (S)-3-aminoisobutyric acid, (S)-methylmalonaldehydic acid, 2-oxoglutaric acid, L-glutamic acid.
- ACAA2 controls production of acetyl-CoA, propionyl-CoA.
- ACAD8 controls production of methacrylyl-CoA [PMID 9889013, 11013134, 12359132, 14752098].
- ACADM controls production of 2-methylbutanoyl-CoA, 2-methylcrotonoyl-CoA, 3-methylbut-2-enoyl-CoA, isobutyryl-CoA, isovaleryl-CoA; methacrylyl-CoA [PMID 11013134].
- ACADS controls production of 2-methylcrotonoyl-CoA, methacrylyl-CoA.
- ACADSB controls production of 2-methylcrotonoyl-CoA [PMID 10832746, 11013134]; methacrylyl-CoA.
- ACAT1 controls production of Coenzyme A, acetoacetyl-CoA.
- ALDH2 controls production of NADH, methylmalonic acid.
- ALDH6A1 controls production of propionyl-CoA [PMID 1527093, 10947204]; NADH; hydrogencarbonate [PMID 10947204].
- AOX1 controls production of hydrogen peroxide [PMID 43154, 6380540, 11050152, 11306106, 14709625, 22279051]; methylmalonic acid.
- AUH controls production of (3S)-3-hydroxy-3-methylglutaryl-CoA [PMID 3082934, 12434311].
- BCAT1 controls production of 3-methyl-2-oxovaleric acid, 4-methyl-2-oxopentanoic acid, L-glutamic acid; 3-methyl-2-oxobutanoic acid [PMID 16141215].
- BCKDHA controls production of 2-methyl-1-hydroxypropylthiamine diphosphate, 3-Methyl-1-hydroxybutyl-ThPP, S(8)-(2-methylbutanoyl)dihydrolipoamide, S(8)-(2-methylpropanoyl)dihydrolipoamide, S(8)-(3-methylbutanoyl)dihydrolipoamide, thiamine(1+) diphosphate.
- BCKDHB controls production of S(8)-(2-methylpropanoyl)dihydrolipoamide [PMID 2699399, 9665099]; 2-methyl-1-hydroxypropylthiamine diphosphate, 3-Methyl-1-hydroxybutyl-ThPP, S(8)-(2-methylbutanoyl)dihydrolipoamide, S(8)-(3-methylbutanoyl)dihydrolipoamide, thiamine(1+) diphosphate.
- DBT controls production of 2-methylbutanoyl-CoA, dihydrolipoamide, isobutyryl-CoA, isovaleryl-CoA.
- DLD controls production of NADH, hydron; lipoamide [PMID 15355973].
- ECHS1 controls production of (2S,3S)-3-hydroxy-2-methylbutanoyl-CoA, (S)-methylmalonaldehydic acid, 3-methylbut-2-enoyl-CoA; (S)-3-hydroxyisobutyryl-CoA [PMID 9073515, 26251176].
- HIBADH controls production of (S)-methylmalonaldehydic acid.
- HIBCH controls production of (S)-3-hydroxyisobutyric acid, Coenzyme A.
- HMGCL controls production of acetoacetic acid [PMID 8440722]; acetyl-CoA.
- HMGCS2 controls production of Coenzyme A; (3S)-3-hydroxy-3-methylglutaryl-CoA [PMID 1358203, 7893153, 11479731].
- HSD17B10 controls production of (2S,3S)-3-hydroxy-2-methylbutanoyl-CoA; 2-methylacetoacetyl-CoA [PMID 12696021, 15342248].
- IVD controls production of 3-methylbut-2-enoyl-CoA.
- Each of MCCC1, MCCC2 controls production of trans-3-methylglutaconyl-CoA [PMID 7356336, 11170888, 11181649, 11406611, 16023992].
- MCEE controls production of (R)-methylmalonyl-CoA [PMID 11481338, 13934211].
- MMUT controls production of succinyl-CoA.
- OXCT1 controls production of acetoacetyl-CoA, succinic acid.
- Each of PCCA, PCCB controls production of (S)-methylmalonyl-CoA [PMID 6765947, 13752080, 16023992].
- Coenzyme A reacts with (S)-methylmalonaldehydic acid, 2-methylacetoacetyl-CoA, NAD(+), S(8)-(2-methylbutanoyl)dihydrolipoamide, S(8)-(2-methylpropanoyl)dihydrolipoamide, S(8)-(3-methylbutanoyl)dihydrolipoamide, water.
- acetoacetic acid reacts with succinyl-CoA.
- acetoacetyl-CoA reacts with acetyl-CoA, water.
- acetyl-CoA reacts with water.
- water reacts with (S)-methylmalonaldehydic acid, NAD(+).
- Each of 3-methylbut-2-enoyl-CoA, propionyl-CoA reacts with hydrogencarbonate.
- Each of L-leucine, L-valine, L-isoleucine reacts with 2-oxoglutaric acid.
- NAD(+) reacts with (S)-methylmalonaldehydic acid, dihydrolipoamide.
- L-glutamic acid reacts with (S)-methylmalonaldehydic acid.
- Each of 3-methyl-2-oxobutanoic acid, 3-methyl-2-oxovaleric acid, 4-methyl-2-oxopentanoic acid reacts with thiamine(1+) diphosphate.
- lipoamide reacts with 2-methyl-1-hydroxypropylthiamine diphosphate, 3-Methyl-1-hydroxybutyl-ThPP.
- 2-oxoglutaric acid reacts with (S)-3-aminoisobutyric acid.
- 2-methyl-1-hydroxypropylthiamine diphosphate reacts with 3-Methyl-1-hydroxybutyl-ThPP.
- Found in complexes with one another: BCKDHA, BCKDHB [PMID 3593587, 10745006, 14681455, 17329260].

Genes (30): ABAT, ACAA2, ACAD8, ACADM, ACADS, ACADSB, ACAT1, ALDH2, ALDH6A1, AOX1, AUH, BCAT1, BCKDHA, BCKDHB, DBT, DLD, ECHS1, HIBADH, HIBCH, HMGCL, HMGCS2, HSD17B10, IVD, MCCC1, MCCC2, MCEE, MMUT, OXCT1, PCCA, PCCB
Small molecules (47): (2S,3S)-3-hydroxy-2-methylbutanoyl-CoA; (3S)-3-hydroxy-3-methylglutaryl-CoA; (R)-methylmalonyl-CoA; (S)-3-aminoisobutyric acid; (S)-3-hydroxyisobutyric acid; (S)-3-hydroxyisobutyryl-CoA; (S)-methylmalonaldehydic acid; (S)-methylmalonyl-CoA; 2-methyl-1-hydroxypropylthiamine diphosphate; 2-methylacetoacetyl-CoA; 2-methylbutanoyl-CoA; 2-methylcrotonoyl-CoA; 2-oxoglutaric acid; 3-Methyl-1-hydroxybutyl-ThPP; 3-hydroxyisovaleryl-CoA; 3-methyl-2-oxobutanoic acid; 3-methyl-2-oxovaleric acid; 3-methylbut-2-enoyl-CoA; 4-methyl-2-oxopentanoic acid; Coenzyme A; L-glutamic acid; L-isoleucine; L-leucine; L-valine; NAD(+); NADH; S(8)-(2-methylbutanoyl)dihydrolipoamide; S(8)-(2-methylpropanoyl)dihydrolipoamide; S(8)-(3-methylbutanoyl)dihydrolipoamide; acetoacetic acid; acetoacetyl-CoA; acetyl-CoA; dihydrolipoamide; hydrogen peroxide; hydrogencarbonate; hydron; isobutyryl-CoA; isovaleryl-CoA; lipoamide; methacrylyl-CoA; methylmalonic acid; propionyl-CoA; succinic acid; succinyl-CoA; thiamine(1+) diphosphate; trans-3-methylglutaconyl-CoA; water